11',11'--dimethyl-2'-epi-fumiquinazoline A (cpd33210) in ModelSEED biochemistry

formula C25H25N5O4, charge 0, mass 459.504; SMILES C[C@@H]1NC(=O)[C@@H](C[C@]2(O)c3ccccc3N3C(=O)C(C)(C)N[C@H]32)n2c1nc1ccccc1c2=O; InChIKey SFAUEGNHSUJWPX-VVUIHYNVSA-N

Synonyms: 15,15-dimethyl-2-epi-fumiquinazoline A

MetaCyc CPD-17884

Formed in:
- CPD-17883 <=> ACP + 11',11'--dimethyl-2'-epi-fumiquinazoline A (rxn46351)
Consumed in:
- NADPH + O2 + H+ + 11',11'--dimethyl-2'-epi-fumiquinazoline A => NADP + NH3 + (2R)-3-[(9S, 9aR)-9-hydroxy-2,2-dimethyl-3-oxo-1H, 2H, 3H, 9H, 9aH-imidazolidino[1,2-a] indol-9-yl]-2-(2-acetyl-4-oxo-3,4-dihydroquinazolin-3-yl) propanoate (rxn42795)